MNXR135993: rhamnosyltransferase I (LPS core biosynthesis)

Reaction: inner core oligosaccharide-lipid A with Kdo(III) (E. coli) (MNXM1103668) + dTDP-beta-L-rhamnose (MNXM1106112) = dTDP (MNXM152) + inner core oligosaccharide lipid A (MNXM92389)
Not balanced or not checked.
Compounds:
- inner core oligosaccharide-lipid A with Kdo(III) (E. coli) (MNXM1103668; metacycM:CPD0-2257), C139H241N2O70P4, charge -11, SMILES CCCCCCCCCCCCCC(=O)O[C@H](CCCCCCCCCCC)CC(=O)O[C@@H]1[C@@H](NC(=O)C[C@@H](CCCCCCCCCCC)OC(=O)CCCCCCCCCCC)[C@H](OC[C@H]2O[C@H](OP(=O)([O-])[O-])[C@H](NC(=O)C[C@H](O)CCCCCCCCCCC)[C@@H](OC(=O)C[C@H](O)CCCCCCCCCCC)[C@@H]2O)O[C@H](CO[C@]2(C(=O)[O-])C[C@@H](O[C@]3(C(=O)[O-])C[C@@H](O[C@]4(C(=O)[O-])C[C@@H](O)[C@@H](O)[C@@H]([C@H](O)CO)O4)[C@@H](O)[C@@H]([C@H](O)CO)O3)[C@@H](O[C@H]3O[C@H]([C@H](O)CO)[C@@H](OP(=O)([O-])[O-])[C@H](O[C@@H]4O[C@H]([C@H](O)CO[C@H]5O[C@H]([C@@H](O)CO)[C@@H](O)[C@H](O)[C@@H]5O)[C@@H](OP(=O)([O-])[O-])[C@H](O)[C@@H]4O)[C@@H]3O)[C@@H]([C@H](O)CO)O2)[C@H]1OP(=O)([O-])[O-]
- dTDP-beta-L-rhamnose (MNXM1106112; chebi:57510), C16H24N2O15P2, charge -2, SMILES CC1=CN([C@H]2C[C@H](O)[C@@H](COP(=O)([O-])OP(=O)([O-])O[C@H]3O[C@@H](C)[C@H](O)[C@@H](O)[C@H]3O)O2)C(=O)NC1=O
- dTDP (MNXM152; chebi:58369), C10H13N2O11P2, charge -3, SMILES CC1=CN([C@H]2C[C@H](O)[C@@H](COP(=O)([O-])OP(=O)([O-])[O-])O2)C(=O)NC1=O
- inner core oligosaccharide lipid A (MNXM92389; seedM:cpd15489)

The same reaction in each source database:
- ModelSEED rxn09225 (rhamnosyltransferase I (LPS core biosynthesis); RHAT1): 4 H+ + dTDP-rhamnose + kdo-phospho-heptosyl-phospho-heptosyl-heptosyl-kdo2-lipidA = dTDP + inner core oligosaccharide lipid A
